Relations of Homo sapiens RORB-AS1 in Comparative Toxicogenomics Database, through Pathway Commons

RORB-AS1 is affected by benzo[e]pyrene [PMID 30157460]; methapyrilene [PMID 30157460].